Ligand: C3
Organism: Homo sapiens
Protein name: Complement C3

Receptors in cell-cell communication lists:
- C3AR1 (C3a anaphylatoxin chemotactic receptor): listed by Baccin 2019 (via LIANA), CellChatDB (via LIANA), CellChatDB v2, CellPhoneDB (via LIANA), CellPhoneDB v5, CellTalkDB, Cellinker (via LIANA), ConnectomeDB2025, EMBRACE (via LIANA), Guide to Pharmacology (via LIANA), HPMR (via LIANA), ICELLNET (via LIANA), ICELLNET v2, LIANA consensus, LRdb, NicheNet v1, NicheNet v2, OmniPath ligrecextra, Pavlicev 2017, Ramilowski 2015, Raredon 2019, connectomeDB2020, iTALK; COMPLEMENT signalling; secreted signaling; KEGG: hsa04080; Signaling by Complement; ligand-receptor; Innate immune: Complement; secreted ligand; literature supported; stimulation; Complement; PMID 8702752, 11342658, 20527893, 9476119, 8765043, 37852260, 37169960
- C5AR2 (C5a anaphylatoxin chemotactic receptor 2): listed by Baccin 2019 (via LIANA), CellPhoneDB v5, CellTalkDB, ConnectomeDB2025, EMBRACE (via LIANA), ICELLNET v2, LIANA consensus, LRdb, NicheNet v1, NicheNet v2, OmniPath ligrecextra, Ramilowski 2015, connectomeDB2020, iTALK; Signaling by Complement; ligand-receptor; secreted ligand; literature supported; predicted; PMID 11773063
- LRP1 (Prolow-density lipoprotein receptor-related protein 1): listed by Baccin 2019 (via LIANA), CellTalkDB, Cellinker (via LIANA), ConnectomeDB2025, EMBRACE (via LIANA), LIANA consensus, LRdb, NicheNet v1, NicheNet v2, OmniPath ligrecextra, Ramilowski 2015, Raredon 2019, connectomeDB2020, iTALK; secreted ligand; literature supported; stimulation; Complement; PMID 10608878
- ITGAX (Integrin alpha-X): listed by CellTalkDB, ConnectomeDB2025, HPMR (via LIANA), LIANA consensus, LRdb, NicheNet v1, NicheNet v2, OmniPath ligrecextra, Ramilowski 2015, Raredon 2019, connectomeDB2020, iTALK; secreted ligand; literature supported; stimulation; Complement; PMID 16857732, 4062888, 7512600, 12554829, 7679388
- ITGB2 (Integrin beta-2): listed by CellTalkDB, ConnectomeDB2025, EMBRACE (via LIANA), HPMR (via LIANA), LRdb, NicheNet v1, NicheNet v2, OmniPath ligrecextra, Ramilowski 2015, Raredon 2019, connectomeDB2020, iTALK; secreted ligand; literature supported; stimulation; Complement; PMID 26293614, 4062888, 7679388
- CD46 (Membrane cofactor protein): listed by Baccin 2019 (via LIANA), CellTalkDB, Cellinker (via LIANA), EMBRACE (via LIANA), LIANA consensus, LRdb, NicheNet v2, OmniPath ligrecextra, Ramilowski 2015, connectomeDB2020, iTALK; secreted ligand; literature supported; PMID 1717583, 23086448, 8666815, 18796626, 27013439, 11971006, 10960475, 2141838
- CR1 (Complement receptor type 1): listed by CellTalkDB, Cellinker (via LIANA), ConnectomeDB2025, ICELLNET v2, LIANA consensus, LRdb, NicheNet v2, OmniPath ligrecextra, Ramilowski 2015, connectomeDB2020, iTALK; Innate immune: Complement; secreted ligand; literature supported; stimulation; PMID 9988761, 2551147, 10382758, 18796626, 27013439, 2141838
- CD19 (B-lymphocyte antigen CD19): listed by Baccin 2019 (via LIANA), CellTalkDB, Cellinker (via LIANA), LIANA consensus, LRdb, NicheNet v2, OmniPath ligrecextra, Ramilowski 2015, connectomeDB2020, iTALK; secreted ligand; literature supported; PMID 15454921
- CR2 (Complement receptor type 2): listed by CellChatDB (via LIANA), CellChatDB v2, CellTalkDB, Cellinker (via LIANA), ConnectomeDB2025, ICELLNET (via LIANA), ICELLNET v2, LIANA consensus, NicheNet v2, connectomeDB2020; COMPLEMENT signalling; secreted signaling; Innate immune: Complement; secreted ligand; PMID 16234578, 6230668, 17434528, 30566277, 19164292
- ITGAM (Integrin alpha-M): listed by CellTalkDB, ConnectomeDB2025, LIANA consensus, LRdb, NicheNet v1, NicheNet v2, OmniPath ligrecextra, Ramilowski 2015, connectomeDB2020, iTALK; secreted ligand; literature supported; predicted; stimulation; PMID 26293614, 4062888, 11073102, 24065820
- CD81 (CD81 antigen): listed by Baccin 2019 (via LIANA), CellTalkDB, EMBRACE (via LIANA), LIANA consensus, LRdb, OmniPath ligrecextra, Ramilowski 2015, iTALK; putative; PMID 15886112
- IFITM1 (Interferon-induced transmembrane protein 1): listed by CellTalkDB, LIANA consensus, LRdb, OmniPath ligrecextra, Ramilowski 2015, iTALK; putative; PMID 32196115
- MTNR1A (Melatonin receptor type 1A): listed by CellTalkDB, LIANA consensus, LRdb, NicheNet v1, OmniPath ligrecextra; predicted; PMID 32196115
- ADRA2A (Alpha-2A adrenergic receptor): listed by CellTalkDB, LIANA consensus, LRdb, OmniPath ligrecextra; PMID 32196115
- GRM7 (Metabotropic glutamate receptor 7): listed by CellTalkDB, LIANA consensus, LRdb, OmniPath ligrecextra; PMID 32196115
- ITGAM+ITGB2: listed by CellChatDB (via LIANA), CellChatDB v2, CellPhoneDB (via LIANA), Cellinker (via LIANA); COMPLEMENT signalling; secreted signaling; PMID 16234578
- NRP1 (Neuropilin-1): listed by ConnectomeDB2025, ICELLNET v2, LIANA consensus, connectomeDB2020; Innate immune: Complement; secreted ligand; PMID 31572401
- ITGAX+ITGB2: listed by CellChatDB (via LIANA), CellChatDB v2, Cellinker (via LIANA); COMPLEMENT signalling; secreted signaling; PMID 16234578
- C5AR1 (C5a anaphylatoxin chemotactic receptor 1): listed by NicheNet v1, Pavlicev 2017; predicted
- CR1L (Complement component receptor 1-like protein): listed by Baccin 2019 (via LIANA), EMBRACE (via LIANA)
- ITGB2+ITGAM: listed by CellPhoneDB v5, ICELLNET v2; Signaling by Complement; ligand-receptor; Innate immune: Complement; PMID 4062888
- ACKR3 (Atypical chemokine receptor 3): listed by NicheNet v1; predicted
- AGTR2 (Type-2 angiotensin II receptor): listed by NicheNet v1; predicted
- APLNR (Apelin receptor): listed by NicheNet v1; predicted
- BDKRB1 (B1 bradykinin receptor): listed by NicheNet v1; predicted
- BDKRB2 (B2 bradykinin receptor): listed by NicheNet v1; predicted
- CCR1 (C-C chemokine receptor type 1): listed by NicheNet v1; predicted
- CCR10 (C-C chemokine receptor type 10): listed by NicheNet v1; predicted
- CCR2 (C-C chemokine receptor type 2): listed by NicheNet v1; predicted
- CCR3 (C-C chemokine receptor type 3): listed by NicheNet v1; predicted
- CCR4 (C-C chemokine receptor type 4): listed by NicheNet v1; predicted
- CCR5 (C-C chemokine receptor type 5): listed by NicheNet v1; predicted
- CCR6 (C-C chemokine receptor type 6): listed by NicheNet v1; predicted
- CCR7 (C-C chemokine receptor type 7): listed by NicheNet v1; predicted
- CCR8 (C-C chemokine receptor type 8): listed by NicheNet v1; predicted
- CCR9 (C-C chemokine receptor type 9): listed by NicheNet v1; predicted
- CXCR1 (C-X-C chemokine receptor type 1): listed by NicheNet v1; predicted
- CXCR2 (C-X-C chemokine receptor type 2): listed by NicheNet v1; predicted
- CXCR3 (C-X-C chemokine receptor type 3): listed by NicheNet v1; predicted
- CXCR4 (C-X-C chemokine receptor type 4): listed by NicheNet v1; predicted
- CXCR5 (C-X-C chemokine receptor type 5): listed by NicheNet v1; predicted
- CXCR6 (C-X-C chemokine receptor type 6): listed by NicheNet v1; predicted
- FPR1 (N-formyl peptide receptor 1): listed by NicheNet v1; predicted
- FPR2 (N-formyl peptide receptor 2): listed by NicheNet v1; predicted
- GALR1 (Galanin receptor type 1): listed by NicheNet v1; predicted
- GALR2 (Galanin receptor type 2): listed by NicheNet v1; predicted
- GALR3 (Galanin receptor type 3): listed by NicheNet v1; predicted
- GRM4 (Metabotropic glutamate receptor 4): listed by NicheNet v1; predicted
- HRH3 (Histamine H3 receptor): listed by NicheNet v1; predicted
- HRH4 (Histamine H4 receptor): listed by NicheNet v1; predicted
- HTR1A (5-hydroxytryptamine receptor 1A): listed by NicheNet v1; predicted
- HTR1B (5-hydroxytryptamine receptor 1B): listed by NicheNet v1; predicted
- HTR1D (5-hydroxytryptamine receptor 1D): listed by NicheNet v1; predicted
- HTR1F (5-hydroxytryptamine receptor 1F): listed by NicheNet v1; predicted
- HTR5A (5-hydroxytryptamine receptor 5A): listed by NicheNet v1; predicted
- IFITM2 (Interferon-induced transmembrane protein 2): listed by OmniPath ligrecextra
- IFITM3 (Interferon-induced transmembrane protein 3): listed by OmniPath ligrecextra
- ITGB2+ITGAX: listed by ICELLNET v2; Innate immune: Complement; PMID 4062888
- LPAR1 (Lysophosphatidic acid receptor 1): listed by NicheNet v1; predicted
- LPAR2 (Lysophosphatidic acid receptor 2): listed by NicheNet v1; predicted
- MCHR1 (Melanin-concentrating hormone receptor 1): listed by NicheNet v1; predicted
- MTNR1B (Melatonin receptor type 1B): listed by NicheNet v1; predicted
- NMUR1 (Neuromedin-U receptor 1): listed by NicheNet v1; predicted
- NMUR2 (Neuromedin-U receptor 2): listed by NicheNet v1; predicted
- NPBWR1 (Neuropeptides B/W receptor type 1): listed by NicheNet v1; predicted
- NPY1R (Neuropeptide Y receptor type 1): listed by NicheNet v1; predicted
- NPY2R (Neuropeptide Y receptor type 2): listed by NicheNet v1; predicted
- NPY4R (Neuropeptide Y receptor type 4): listed by NicheNet v1; predicted
- NPY5R (Neuropeptide Y receptor type 5): listed by NicheNet v1; predicted
- OPRD1 (Delta-type opioid receptor): listed by NicheNet v1; predicted
- OPRK1 (Kappa-type opioid receptor): listed by NicheNet v1; predicted
- OPRL1 (Nociceptin receptor): listed by NicheNet v1; predicted
- OPRM1 (Mu-type opioid receptor): listed by NicheNet v1; predicted
- P2RY14 (P2Y purinoceptor 14): listed by NicheNet v1; predicted
- PTGDR2 (Prostaglandin D2 receptor 2): listed by NicheNet v1; predicted
- RXFP3 (Relaxin-3 receptor 1): listed by NicheNet v1; predicted
- RXFP4 (Relaxin-3 receptor 2): listed by NicheNet v1; predicted
- SSTR1 (Somatostatin receptor type 1): listed by NicheNet v1; predicted
- SSTR2 (Somatostatin receptor type 2): listed by NicheNet v1; predicted
- SSTR3 (Somatostatin receptor type 3): listed by NicheNet v1; predicted
- SSTR4 (Somatostatin receptor type 4): listed by NicheNet v1; predicted
- SSTR5 (Somatostatin receptor type 5): listed by NicheNet v1; predicted
- VSIG4 (V-set and immunoglobulin domain-containing protein 4): listed by NicheNet v2